Pathway: lipid IV(A) biosynthesis
Organism: Flavobacterium psychrophilum (strain ATCC 49511 / DSM 21280 / CIP 103535 / JIP02/86)

Class: Glycolipid biosynthesis

Sub-pathway: lipid IV(A) from (3R)-3-hydroxytetradecanoyl-[acyl-carrier-protein] and UDP-N-acetyl-alpha-D-glucosamine
Step 6 of 6: Tetraacyldisaccharide 4'-kinase, gene lpxK (FP1473), UniProt A6GZM3, EC 2.7.1.130
  a lipid A disaccharide + ATP = a lipid IVA + ADP + H(+) [RHEA:67840]
  Evidence for the pathway: by sequence model
